L-Aspartate4-semialdehyde (cpd00346) in ModelSEED biochemistry

formula C4H7NO3, charge 0, mass 117.0; SMILES [NH3+][C@@H](CC=O)C(=O)[O-]; InChIKey HOSWPDPVFBCLSY-VKHMYHEASA-N

Synonyms: (2S)-2-ammonio-4-oxobutanoate; (2S)-2-azaniumyl-4-oxobutanoate; Aspartate beta-semialdehyde; L-2-ammonio-4-oxobutanoate; L-Aspartate 4-semialdehyde; L-Aspartic 4-semialdehyde; L-aspartate 4-semialdehyde; L-aspartate beta-semialdehyde

KEGG C00441; MetaCyc L-ASPARTATE-SEMIALDEHYDE; ChEBI 537519; BiGG aspsa

Formed in:
- NAD + L-Homoserine <=> NADH + H+ + L-Aspartate4-semialdehyde (rxn01301, EC 1.1.1.3)
- NADP + L-Homoserine <=> NADPH + H+ + L-Aspartate4-semialdehyde (rxn01302, EC 1.1.1.3)
- Pyruvate + L-2,4-Diaminobutyrate <=> L-Alanine + L-Aspartate4-semialdehyde (rxn01645, EC 2.6.1.46)
- L-Homoserine + NAD-P-OR-NOP <=> H+ + L-Aspartate4-semialdehyde + NADH-P-OR-NOP (rxn19904, EC 1.1.1.3)
- Dihydrodipicolinate => Pyruvate + L-Aspartate4-semialdehyde (rxn30653)
- L-Aspartate4-semialdehyde [inside] <=> L-Aspartate4-semialdehyde [outside] (rxn32742)
- 2-Amino-4,5-dihydroxy-6-oxo-7-(phosphonooxy)heptanoate <=> Glycerone-phosphate + L-Aspartate4-semialdehyde (rxn40416, EC 4.1.2.56)
- 2-amino-4,5-dihydroxy-6-one-heptanoate 7-phosphate <=> Glycerone-phosphate + L-Aspartate4-semialdehyde (rxn47115, EC 4.1.2.56)
Consumed in:
- NADP + Phosphate + L-Aspartate4-semialdehyde <=> NADPH + H+ + 4-Phospho-L-aspartate (rxn01643, EC 1.2.1.11)
- Pyruvate + L-Aspartate4-semialdehyde => 2 H2O + H+ + Dihydrodipicolinate (rxn01644, EC 4.2.1.52)
- L-Glutamate + L-Aspartate4-semialdehyde <=> 2-Oxoglutarate + L-2,4-Diaminobutyrate (rxn04786, EC 2.6.1.-, 2.6.1.76)
- L-Aspartate4-semialdehyde + 6-deoxy-5-ketomannitol 1-phosphate <=> Glyceraldehyde3-phosphate + 3,7-dideoxy-D-threo-hepto-2-amino-6-ulosonate (rxn10495)
- L-Aspartate4-semialdehyde + 6-deoxy-5-ketofructose 1-phosphate <=> Hydroxypyruvaldehyde phosphate + 2-Amino-3,7-dideoxy-D-threo-hept-6-ulosonic acid (rxn15748, EC 2.2.1.-, 2.2.1.10)
- Glycerone-phosphate + L-Aspartate4-semialdehyde => 2 H2O + Phosphate + H+ + 3,4-AHBA (rxn15774)
- NADPH + H+ + Putrescine + L-Aspartate4-semialdehyde => H2O + NADP + Carboxyspermidine (rxn15947, EC 1.5.1.-, 1.5.1.43)
- NADPH + H+ + L-Aspartate4-semialdehyde + 1,3-Propanediamine => H2O + NADP + Carboxynorspermidine (rxn15948, EC 1.5.1.-, 1.5.1.43)
- H2O + NAD + L-Aspartate4-semialdehyde => NADH + L-Aspartate + 2 H+ (rxn16646, EC 1.2.1.-, 1.2.1.M5)
- Pyruvate + L-Aspartate4-semialdehyde => H2O + H+ + (2S,4S)-4-Hydroxy-2,3,4,5-tetrahydrodipicolinate (rxn40037, EC 4.3.3.7)
- 3 H+ + H2S + L-Aspartate4-semialdehyde + 2 Reduced-ferredoxins <=> H2O + Homocysteine + 2 Oxidized-ferredoxins (rxn41427, EC 2.8.1.m)
- NADPH + H+ + Putrescine + L-Aspartate4-semialdehyde => H2O + NADP + carboxyspermidine (rxn50267)
- 3 H+ + H2S + L-Aspartate4-semialdehyde + reduced 2[4Fe-4S]-[ferredoxin] <=> H2O + Homocysteine + oxidized 2[4Fe-4S]-[ferredoxin] (rxn54462)